Organism: Mus musculus
Specific function: Collagen receptor involved in collagen-induced platelet adhesion and activation (PubMed:16139873, PubMed:24368846). Plays a key role in platelet procoagulant activity and subsequent thrombin and fibrin formation. This procoagulant function may contribute to arterial and venous thrombus formation. The signaling pathway involves the FcR gamma-chain, the Src kinases (likely FYN or LYN) and SYK, the adapter protein LAT and leads to the activation of PLCG2.
Domains: Ig_2 (PF13895)

Pathways:
ECM-receptor interaction (map04512); Platelet activation (map04611)

Associated metabolites:
Fibrin

Gene Ontology:
Biological process: collagen-activated signaling pathway; collagen-activated tyrosine kinase receptor signaling pathway; blood coagulation
Cellular component: integral to plasma membrane; tetraspanin-enriched microdomain
Molecular function: collagen receptor activity; collagen binding

References:
PMID 19468303, PMID 24368846, PMID 10961879, PMID 16254207, PMID 16139873

Protein: Platelet glycoprotein VI (gene GP6, UniProt P0C191, HMDBP13515); also called GPVI, Glycoprotein 5